iMM1415: Limonene and pinene degradation
Organism: Mus musculus
6 reactions and 13 genes.

reaction | equation | compartment | EC | gene rule | PMID
Cis-2-Methyl-5-isopropylhexa-2,5-dienoyl-CoA hydro-lyase (m) | Cis-2-Methyl-5-isopropylhexa-2,5-dienoyl-CoA + H2O <-> 3-Hydroxy-2,6-dimethyl-5-methylene-heptanoyl-CoA | mitochondria | 4.2.1.17 | (Hadha and Hadhb) or Auh | -
Trans-2-Methyl-5-isopropylhexa-2,5-dienoyl-CoA hydro-lyase (m) | H2O + Trans-2-Methyl-5-isopropylhexa-2,5-dienoyl-CoA <-> 3-Hydroxy-2,6-dimethyl-5-methylene-heptanoyl-CoA | mitochondria | 4.2.1.17 | Auh or (Hadha and Hadhb) | -
Cis-2-Methyl-5-isopropylhexa-2,5-dienoyl-CoA hydro-lyase (x) | Cis-2-Methyl-5-isopropylhexa-2,5-dienoyl-CoA + H2O <-> 3-Hydroxy-2,6-dimethyl-5-methylene-heptanoyl-CoA | peroxisome/glyoxysome | 4.2.1.17 | Ech1 or Ehhadh | -
Trans-2-Methyl-5-isopropylhexa-2,5-dienoyl-CoA hydro-lyase (x) | H2O + Trans-2-Methyl-5-isopropylhexa-2,5-dienoyl-CoA <-> 3-Hydroxy-2,6-dimethyl-5-methylene-heptanoyl-CoA | peroxisome/glyoxysome | 4.2.1.17 | Ech1 or Ehhadh | -
Perillyl aldehyde:NAD+ oxidoreductase | H2O + NAD+ + Perillyl aldehyde -> 2 H+ + NADH + Perillic acid | cytosol | 1.2.1.3 | Aldh1a2 or Aldh7a1 or Aldh1a1 or Aldh3a2 or Aldh1a2 or Aldh9a1 or Aldh1a2 | -
Perillyl aldehyde:NAD+ oxidoreductase (m) | H2O + NAD+ + Perillyl aldehyde -> 2 H+ + NADH + Perillic acid | mitochondria | 1.2.1.3 | Aldh4a1 or Aldh2 or Aldh4a1 or Aldh1b1 | -

Genes: Hadha, Hadhb, Auh, Ech1, Ehhadh, Aldh1a2, Aldh7a1, Aldh1a1, Aldh3a2, Aldh9a1, Aldh4a1, Aldh2, Aldh1b1